Reaction: NADP(+) (MNXM5) + an n-alkanal (MNXM726972) + Acyl-carrier protein (MNXM740694) = Long-chain acyl-[acyl-carrier protein] (MNXM730374) + NADPH (MNXM738702)
Not balanced or not checked.
Compounds:
- NADP(+) (MNXM5; chebi:58349), C21H25N7O17P3, charge -3, SMILES NC(=O)C1=CC=C[N+]([C@@H]2O[C@H](COP(=O)([O-])OP(=O)([O-])OC[C@H]3O[C@@H](N4C=NC5=C4N=CN=C5N)[C@H](OP(=O)([O-])[O-])[C@@H]3O)[C@@H](O)[C@H]2O)=C1
- an n-alkanal (MNXM726972; chebi:12834), C3H5O*, charge 0, SMILES [*]CCC=O
- Acyl-carrier protein (MNXM740694; keggC:C00229), H4S*, charge 0, SMILES [H]S[*]([H])([H])[H]
- Long-chain acyl-[acyl-carrier protein] (MNXM730374; keggC:C20683), C3H4OS*2, charge 0, SMILES [*]CCC(=O)S[*]
- NADPH (MNXM738702; chebi:57783), C21H26N7O17P3, charge -4, SMILES NC(=O)C1=CN([C@@H]2O[C@H](COP(=O)([O-])OP(=O)([O-])OC[C@H]3O[C@@H](N4C=NC5=C4N=CN=C5N)[C@H](OP(=O)([O-])[O-])[C@@H]3O)[C@@H](O)[C@H]2O)C=CC1

The same reaction in each source database:
- KEGG: Long-chain aldehyde + Acyl-carrier protein + NADP+ <=> Long-chain acyl-[acyl-carrier protein] + NADPH + H+

Names: long-chain-aldehyde:NADP+ oxidoreductase (acyl-[acyl-carrier protein]-forming); long-chain acyl-[acyl-carrier-protein] reductase
EC numbers: 1.2.1.80 (long-chain acyl-[acyl-carrier-protein] reductase)
Source identifiers: KEGG R09485
MetaNetX MNXR112907
